EC 3.4.24.62: magnolysin (BRENDA)
Reaction: Hydrolysis of polypeptides with Arg or Lys in P1 and P2, e.g. to hydrolyse pro-oxytocin at -Lys-Arg-/-Ala-Val-. The specificity further depends on the organization of a beta-turn-alpha-helix of nine or additional information residues containing the paired basic amino acids near the centre
Class: Hydrolases > Acting on peptide bonds (peptidases) > Metalloendopeptidases
Synonyms: Pro-oxytocin/neurophysin convertase, Proteinase, prooxyphysin, Bovine neurosecretory granule protease cleaving pro-oxytocin/neurophysin, Pro-oxytocin convertase, pro-ocytocin/neurophysin-converting enzyme, pro-ocytocin convertase

Cohen, P.; Clamagirand, C.; Gluschankof, P.; Gomez, S.; Creminon, C.; Plevrakis, I.; Clavreul, C.; Fahy, C.; Boussetta, H.; et al. Somatostatin-28 and pro-ocytocin/neurophysin convertases: basic pair selective endoproteases involved in pro-hormone processing in the rat brain cortex and bovine corpus luteum (1988), Biochimie, 70, 17-23.
Organisms: Bos taurus
Protein: cow
Substrates and products: relationship between structure and enzyme action
Metals and ions: metalloendopeptidase
Inhibitors (-): Divalent cation chelators
Localisation: secretory granule
Source tissue: corpus luteum; neurohypophysis

Clamagirand, C.; Creminon, C.; Fahy, C.; Boussetta, H.; Cohen, P. Partial purification and functional properties of an endoprotease from bovine neurosecretory granules cleaving proocytocin/neurophysin peptides at the basic amino acid doublet (1987), Biochemistry, 26, 6018-6023.
Organisms: Bos taurus
Substrates and products: No substrates are Nle11 or Nle12; No substrates are D-Lys11; No substrates are pro-oxytocin/neurophysin peptides (i.e. pro-OT/Np(1-20)) with D-Arg12; Pro-oxytocin/neurophysin(1-20) + H2O -> Pro-oxytocin/neurophysin(1-12) + pro-oxytocin/neurophysin(13-20) (synthetic eicosapeptide reproducing the entire sequence of amino-terminal domain of bovine proOc/Np precursor); Pro-oxytocin/neurophysin(1-20) + H2O -> Pro-oxytocin/neurophysin(1-12) + pro-oxytocin/neurophysin(13-20) (strictly selective for basic amino acid doublet Lys11-Arg12, cleavage site: Arg12-Ala13); Pro-oxytocin/neurophysin(1-20) + H2O -> Pro-oxytocin/neurophysin(1-12) + pro-oxytocin/neurophysin(13-20) (i.e. model substrate peptide I); [Ala10]-Pro-oxytocin/neurophysin(1-20) + H2O -> ? (i.e. peptide XI, hydrolysis at the same rate as pro-oxytocin/neurophysin(1-20)); [Arg11,Lys12]-Pro-oxytocin/neurophysin(1-20) + H2O -> ? (i.e. peptide VI, hydrolysis at the same rate as pro-oxytocin/neurophysin(1-20))
Metals and ions: metalloendopeptidase
Inhibitors (-): Ca2+ (weak, 1 mM, peptide I as substrate); Cd2+ (weak, 0.1 mM, peptide I as substrate); EDTA (peptide I as substrate; strong, 2.5 mM); EGTA (peptide I as substrate; strong, 2.5 mM); Mn2+, Mg2+, Cu2+; no inhibition by PMSF, pepstatin; p-chloromercuriphenylsulfonic acid (2.5 mM; peptide I as substrate); PCMB (2.5 mM; peptide I as substrate); Zn2+ (1 mM, peptide I as substrate)
Source tissue: hypophysis (pituitary neurosecretory granule)
Molecular weight: 52000-58000 Da (bovine, gel filtration)
pH optimum: pI: 6.9 and 7.2 (2 isoforms); 7 (around, peptide I as substrate)
Temperature optimum: 37 °C (assay at)
Purification: from purified vesicles; partial

Clamagirand, C.; Camier, M.; Fahy, C.; Clavreul, C.; Creminon, C.; Cohen, P. C-terminally extended ocytocin and pro-ocytocin: neurophysin peptide converting enzyme in bovine corpus luteum [published erratum appears in Biochem Biophys Res Commun 1987 May 14;144(3):1349] (1987), Biochem. Biophys. Res. Commun., 143, 789-796.
Organisms: Bos taurus
Protein: cow; superovulated and fecondated cow
Substrates and products: No substrates are Nle11 or Nle12; No substrates are pro-oxytocin/neurophysin peptides (i.e. pro-OT/Np(1-20)) with D-Arg12; Pro-oxytocin/neurophysin(1-20) + H2O -> Pro-oxytocin/neurophysin(1-12) + pro-oxytocin/neurophysin(13-20) (strictly selective for basic amino acid doublet Lys11-Arg12, cleavage site: Arg12-Ala13; product: i.e. peptide II (i.e. oxytocinGly10Lys11Arg12 and peptide III)); Pro-oxytocin/neurophysin(1-20) + H2O -> Pro-oxytocin/neurophysin(1-12) + pro-oxytocin/neurophysin(13-20) (i.e. model substrate peptide I; product: i.e. peptide II (i.e. oxytocinGly10Lys11Arg12 and peptide III))
Inhibitors (-): EDTA (strong, 2.5 mM); EGTA (strong, 2.5 mM); no inhibition by PMSF, pepstatin; p-chloromercuriphenylsulfonic acid (2.5 mM); PCMB (2.5 mM)
Localisation: secretory granule
Source tissue: corpus luteum (day 7-8 after heat period)
pH optimum: pI: 4.5; 7 (around, peptide I as substrate)
Temperature optimum: 37 °C (assay at)

Creminon, C.; Rholam, M.; Boussetta, H.; Marrakchi, N.; Cohen, P. Synthetic peptide substrates as models to study a pro-ocytocin/neurophysin converting enzyme (1988), J. Chromatogr., 440, 439-448.
Organisms: Bos taurus
Substrates and products: No substrates are Nle11 or Nle12; No substrates are Ala9, Val7; No substrates are D-Lys11; No substrates are pro-oxytocin/neurophysin peptides (i.e. pro-OT/Np(1-20)) with D-Arg12; Pro-oxytocin/neurophysin(1-20) + H2O -> Pro-oxytocin/neurophysin(1-12) + pro-oxytocin/neurophysin(13-20) (strictly selective for basic amino acid doublet Lys11-Arg12, cleavage site: Arg12-Ala13); Pro-oxytocin/neurophysin(1-20) + H2O -> Pro-oxytocin/neurophysin(1-12) + pro-oxytocin/neurophysin(13-20) (i.e. model substrate peptide I); [Ala10]-Pro-oxytocin/neurophysin(1-20) + H2O -> ?
Inhibitors (-): [D-Arg12]-Pro-oxytocin/neurophysin(1-20) (peptide I as substrate)
Source tissue: hypophysis (pituitary neurosecretory granule)
Temperature optimum: 37 °C (assay at)
Purification: partial

Brakch, N.; Boussetta, H.; Rholam, M.; Cohen, P. Processing endoprotease recognizes a structural feature at the cleavage site of peptide prohormones. The pro-ocytocin/neurophysin model (1989), J. Biol. Chem., 264, 15912-15916.
Organisms: Bos taurus
Substrates and products: overview; relationship between structure and enzyme action; specificity depends on the organization of a beta-turn-alpha-helix of nine or more residues containing the basic amino acid doublet near the centre; No substrates are oxytocin/neurophysin; structural requirements of the substrate peptides (pro-OT/Np-model); Pro-oxytocin/neurophysin(1-20) + H2O -> Pro-oxytocin/neurophysin(1-12) + pro-oxytocin/neurophysin(13-20) (obtained by hemisynthesis; product: i.e. peptide II (i.e. oxytocinGly10Lys11Arg12 and peptide III)); Pro-oxytocin/neurophysin(1-20) + H2O -> Pro-oxytocin/neurophysin(1-12) + pro-oxytocin/neurophysin(13-20) (strictly selective for basic amino acid doublet Lys11-Arg12, cleavage site: Arg12-Ala13; product: i.e. peptide II (i.e. oxytocinGly10Lys11Arg12 and peptide III)); Pro-oxytocin/neurophysin(1-20) + H2O -> Pro-oxytocin/neurophysin(1-12) + pro-oxytocin/neurophysin(13-20) (i.e. model substrate peptide I; product: i.e. peptide II (i.e. oxytocinGly10Lys11Arg12 and peptide III))
Metals and ions: metalloendopeptidase
Inhibitors (-): Cys-Lys-Gly-Gly-Lys-Arg-Ala-Val-Lys-Cys; Leu-Gly-Gly-Lys-Arg-Ala-Val-Lys-Asp; pro-oxytocin/neurophysin derived peptides (overview)
Source tissue: hypophysis (pituitary neurosecretory granule)
Temperature optimum: 37 °C (assay at)
Purification: partial

Plevrakis, I.; Clamagirand, C.; Creminon, C.; Brakch, N.; Rholam, M.; Cohen, P. Proocytocin/neurophysin convertase from bovine neurohypophysis and corpus luteum secretory granules: complete purification, structure-function relationships, and competitive inhibitor (1989), Biochemistry, 28, 2705-2710.
Organisms: Bos taurus
Protein: cow
Substrates and products: peptide I + H2O -> ?; Pro-oxytocin/neurophysin(1-20) + H2O -> Pro-oxytocin/neurophysin(1-12) + pro-oxytocin/neurophysin(13-20) (i.e. model substrate peptide I)
Inhibitors (-): EDTA (peptide I as substrate; strong, 2.5 mM); EGTA (peptide I as substrate; strong, 2.5 mM); [D-Lys11]-pro-oxytocin/neurophysin(1-20), Gly-Gly-Lys-D-Arg-Ala-Val, Cys-Pro-Leu-Gly-Gly-Lys-D-Arg-Ala-Val; no inhibition by PMSF, pepstatin; p-chloromercuriphenylsulfonic acid (2.5 mM; peptide I as substrate); PCMB (2.5 mM; peptide I as substrate); [D-Arg12]-Pro-oxytocin/neurophysin(1-20) (kinetics; peptide I as substrate)
KM: 0.05 mM for peptide I (neurohypophyseal enzyme); 0.2 mM for peptide I (corpus luteum)
Localisation: secretory granule
Source tissue: corpus luteum; hypophysis (pituitary neurosecretory granule); neurohypophysis
Subunits: monomer (1 * 52000, SDS-PAGE, 1 * 58000, SDS-PAGE, 2 isoforms, MW 52000 and 58000)
Molecular weight: 52000 Da (bovine, PAGE, 2 isoforms, MW 52000 and 58000); 58000 Da (bovine, PAGE, 2 isoforms, MW 52000 and 58000)
pH optimum: pI: 4.9 or 6.9 (corpus luteum, different enzyme preparations); pI: 6.9 and 7.1 (2 isoforms); 7 (around, peptide I as substrate)
Temperature optimum: 37 °C (assay at)
Purification: affinity chromatography; from purified vesicles

Guillou, M.D.; Camier, M.; Clamagirand, C. Evidence for the presence of pro-oxytocin/neurophysin-converting enzyme in the human ovary (1994), J. Endocrinol., 142, 345-352.
Organisms: Homo sapiens
Natural substrates and products: Pro-oxytocin/neurophysin + H2O -> ? (involved in post-translational processing)
Substrates and products: Pro-oxytocin/neurophysin(1-20) + H2O -> Pro-oxytocin/neurophysin(1-12) + pro-oxytocin/neurophysin(13-20) (strictly selective for basic amino acid doublet Lys11-Arg12, cleavage site: Arg12-Ala13; product: i.e. peptide II (i.e. oxytocinGly10Lys11Arg12 and peptide III))
Inhibitors (-): EDTA; no inhibition by PMSF, pepstatin
Localisation: secretory granule
Source tissue: corpus luteum; ovary (granulosa cells and follicular fluid)
Molecular weight: 60000 Da (human)

Rholam, M.; Clamagirand, C.; Cohen, P. Magnolysin (2004), Handbook Of Proteolytic Enzymes(Barrett,A. J. ,Rawlings,N. D. ,Woessner,J. F. ,Eds. )Academic Press, 1, 1039-1042.
Organisms: Bos taurus, Homo sapiens
Substrates and products: peptides bearing Nle or D-Arg at subsite P1 or containing Nle or D-Lys at subsite P2 remain uncleaved, substrate bearing the Lys-Arg doublet is hydrolyzed with best efficiency, a minimal length of eight residues is necessary to allow for substrate binding [Homo sapiens, Bos taurus]; Pro-oxytocin/neurophysin + H2O -> ? (primary cleavage at the Arg12-Ala13 bond) [Homo sapiens, Bos taurus]
Inhibitors (-): D-Arg12 derivate of pro-oxytocin/neurophysin (1-20) [Bos taurus, Homo sapiens]; EDTA (inhibits at millimolar concentrations) [Bos taurus, Homo sapiens]; EGTA (inhibits at millimolar concentrations) [Bos taurus, Homo sapiens]; not inhibited by PMSF, apronitin or pepstatin [Bos taurus, Homo sapiens]; p-(chloromercuri)-benzenesulfonic acid (partially sensitive to) [Bos taurus, Homo sapiens]; PCMB (partially sensitive to) [Bos taurus, Homo sapiens]
Source tissue: corpus luteum [Bos taurus]; secretory granule from neurohypophysis hypothalamus [Bos taurus]; ovary [Homo sapiens, Bos taurus]
Subunits: monomer [Homo sapiens, Bos taurus]
Molecular weight: 55000-65000 Da [Homo sapiens, Bos taurus]
pH optimum: 7 [Homo sapiens, Bos taurus]
Purification: affinity chromatography [Homo sapiens, Bos taurus]
Names used: pro-ocytocin convertase [Homo sapiens, Bos taurus]; pro-ocytocin/neurophysin-converting enzyme [Homo sapiens, Bos taurus]